KAR4 regulon (part 2 of 2)
Saccharomyces cerevisiae S288c, YEASTRACT+

Systematic name: YCL055W
Product: Kar4p
Targets: 3320 genes: 108 with DNA binding evidence, 3277 with expression evidence, 65 with both
Sign: positive means that the factor raises the gene's expression

ALK2, GAL7, SCO1, GIP1, REG2, YBR062C, CNM1, TAT1, ECM8, UTP18, IKS1, IRC8, GYP6, YJL043W, LOH1, IRC18, MAD2, SNR19, RDN18-2, RDN25-2, ITS2-1, SNR17A, CMI7, RDN37-2, TAR1,
YLR264C-A, YLR285C-A, YMR001C-A, CMC4, DGR1, SLO1, MIP6, YOR032W-A, LSR1, 21S_RRNa, SNR30, SNR45, SNR49, SNR5, SNR6, SNR8, YGR161W-C, YNCC0001C, YNCH0010C, RPR1, SCR1, YBL100W-C, RUF20, RUF21, RUF22,
MEO1, MIN7, YCL048W-A, YDL007C-A, CMI8, DPC13, RDN58-1, RDN18-1, RDN25-1, YJR107C-A

RNA-seq analysis - WT vs TF Deletion (indirect evidence; PMID 37490041). Strain FW1511. Condition: 0 h: RNA-seq performed under sporulation conditions in SK1 background. Overnight YPD cultures diluted to OD600 0.5 in pre-sporulation medium (SPS: 0.5% yeast extract, 1% peptone, 0.17% YNB, 1% potassium acetate, 0.5% ammonium sulfate, 1% glucose) for 16-18 h at 30°C. Washed and transferred to 1% potassium acetate (SPO medium) at OD600 1.9. Samples collected at 0 h post-transfer to SPO. Genes negatively regulated (114):
YAL065C, PHO5, RIM2, APE3, BSD2, SUL1, CHA1, LRE1, HTL1, AHC2, TRX3, AIR2, YDL085C-A, NDE2, YET3, VPS54, TPI1, YDR109C, CPR1, COQ4, YPR1, CYM1, SDD1, FRD1, CHZ1,
SPI1, SDS23, COG7, FMP48, VHT1, ENO1, RRM3, IRE1, ENO2, PTH1, SUC2, OM45, QDR1, YIL060W, YIL055C, MMF1, TIR3, YJL218W, CHS6, TDH2, DAN1, GPM1, FBA1, PHD1, UTH1,
YCT1, POM33, PUF3, PUT1, EXG1, PHO84, GSF2, AMD1, ERG6, CSI1, CCS1, NUP53, ALD2, DDR48, GFD1, DIA1, YMR320W, GOR1, YGP1, LAP2, LYS9, ROD1, EFT1, GAC1, GDS1,
FDH1, YOR389W, YPL264C, THI21, PGC1, GPI2, ALD6, ERG10, TFB4, SGV1, OPT2, OLI1, CDC19, FMT1, ZTA1, MRX18, TIP1, TDH1, YCR024C-B, YBL005W-B, YDR098C-B, YER053C-A, YHR022C-A, RDN5-6, YJR027W,
YLR154C-H, YLR227W-B, DPA10, YOR343W-B, SNR66, YJR029W, YLR410W-B, YNL054W-B, YOR192C-B, SRG1, MIN6, YBL100W-B, YGL194C-A, RDN5-2

RNA-seq analysis - WT vs TF Deletion (indirect evidence; PMID 37490041). Strain FW1511. Condition: 2 h: RNA-seq performed under sporulation conditions in SK1 background. Overnight YPD cultures diluted to OD600 0.5 in pre-sporulation medium (SPS: 0.5% yeast extract, 1% peptone, 0.17% YNB, 1% potassium acetate, 0.5% ammonium sulfate, 1% glucose) for 16-18 h at 30°C. Washed and transferred to 1% potassium acetate (SPO medium) at OD600 1.9. Samples collected at 2 h post-transfer to SPO. Genes negatively regulated (282):
YAL065C, MMS4, TKL2, TPS1, PGI1, BEM1, PPS1, LEU2, YCP4, AHC2, MSH3, RTN2, ENT1, CRD1, VCX1, NDE2, RPP1A, KNH1, MCD1, NHP10, SNQ2, GCV1, PST2, DET1, FMP16,
FOB1, TAF12, NUM1, CPR1, CRF1, HSP78, PEX3, SWR1, RPS18A, HEH2, PEX29, ITR1, EMI1, STL1, RPL12A, CYC7, MIT1, YAT2, RGI1, RPS24A, PTP3, YER084W, TSC11, YER158C, HSP12,
BLM10, LOC1, AIP5, IGD1, ARO8, RPS26A, VPS73, RPL7A, RIM8, PNC1, LEU1, MSB2, VHT1, PEX8, PIL1, CTT1, NOP7, RSR1, PBP1, TDH3, YGR201C, ADE3, TRX2, SOL4, ENO1,
SCW4, GUT1, ECM29, WSC4, AIM17, RPL27A, RPS27B, DAP2, MSC7, RSC30, PCL5, LAM4, RTC3, PAL2, GRE3, YHR125W, YCK1, SPL2, KEL1, ERG9, CTF8, BAT1, SUC2, OM45, XBP1,
SGA1, MPH1, VLD1, PAU15, ERG20, INO1, ROQ1, YAK1, URA2, MHO1, RAD26, PTK2, OPI3, YJR115W, ENT3, DAN1, YJR154W, UBA1, MNN4, FAS1, YKL107W, YPF1, YKL091C, STB6, PHD1,
SPT23, PUT3, MEH1, CAF4, GAP1, NAP1, MSA2, PTR2, FRA1, ISA1, HSP104, BPT1, GAT3, YLR031W, RAD5, NRS1, ERG3, XDJ1, AHP1, NHA1, PUT1, ACS2, TFS1, LIP2, PUT7,
YLR345W, ILV5, NAM2, UTP21, MSC1, NGL3, VAN1, NUP188, TSL1, FPR3, PEX12, ISF1, VBA1, CTF13, PGM2, ILV2, TPP1, DDR48, PAI3, SIP18, SKY1, ZRC1, GFD1, URA10, DSK2,
ADH2, GLC8, ERR3, PAU19, DDI2, NRD1, YNL234W, YNL208W, SPS19, YNL193W, KAR1, MDG1, CUZ1, LEU4, RAS2, NIS1, BDP1, NCE103, SIS1, ACC1, EGO4, COQ2, LYS9, GRE2, THI20,
DDR2, MDM38, SGT2, STI1, CIN5, TCB1, NUP1, GCY1, PDR5, PNS1, DCS2, SRL1, ALA1, REV1, PUT4, SCP1, RPS12, ERR2, FAS2, APL5, NAB3, BRO1, DIG1, SUA7, NCE102,
URN1, KRE6, OPT2, BDH2, SSA1, HOI1, PRX1, RPL19B, ETR1, RKM3, TIP1, BAP2, RDH54, IST2, ZAP1, MHP1, YAR009C, YCL019W, RDN25-2, YDR316W-B, YDR365W-B, YER160C, YFL002W-A, YGR161C-D, YGR038C-B,
RDN5-6, CMI7, YJR027W, YLR157C-B, TAR1, YLR154C-G, YLR227W-B, NME1, YML045W, YMR175W-A, YOL097W-A, YPR158C-D, YPR137C-B, 15S_RRNa, SNR46, YBR012W-B, YDR210C-D, YDR210W-B, YDR261W-B, YGR161W-B, YJR029W, YLR159C-A, YLR410W-B, YML045W-A, YNL054W-B,
YOR192C-B, YPR158W-B, SCR1, MIN6, YBL100W-B, RDN5-5, RDN25-1

RNA-seq analysis - WT vs TF Deletion (indirect evidence; PMID 37490041). Strain FW1511. Condition: 4 h: RNA-seq performed under sporulation conditions in SK1 background. Overnight YPD cultures diluted to OD600 0.5 in pre-sporulation medium (SPS: 0.5% yeast extract, 1% peptone, 0.17% YNB, 1% potassium acetate, 0.5% ammonium sulfate, 1% glucose) for 16-18 h at 30°C. Washed and transferred to 1% potassium acetate (SPO medium) at OD600 1.9. Samples collected at 4 h post-transfer to SPO. Genes negatively regulated (315):
YAL065C, FLO9, ARA1, TBS1, TOS1, PGI1, DUR12, NGR1, SDS24, VVS1, PPS1, LRE1, KCC4, LEU2, YCP4, NPP1, ARE1, YCR050C, CPR4, AHC2, ABP1, KIN82, AIM6, RTN2, GLT1,
VCX1, KNH1, MCD1, MIX14, PST2, DET1, PST1, FMP16, PPH3, RGP1, CPR1, CDC1, SLY1, RVB1, RKM2, CRF1, SSD1, GIC2, SWA2, PEX3, HXT7, HXT6, HXT3, DFM1, GIN4,
SIT1, SOM1, VMA8, GDA1, MIT1, VAB2, YAT2, FCY2, HMF1, RRT13, RGI1, YER079W, YER121W, YER158C, EMP47, IOC3, YFR035C, SAP155, SPT16, RPS26A, GTS1, HUR1, MRM2, VPS73, OLE1,
PNC1, RPL24A, CWH41, LEU1, STF2, RPS25A, YGR067C, SLX9, PIL1, ECL1, RSR1, TDH3, ADE3, TRX2, SPG1, PFK1, SOL4, ENO1, SCW4, AIM17, DAP2, MSC7, SMF2, SFB3, UBA4,
SPL2, CHS7, RTT107, KEL1, ERG9, CTF8, BAT1, FLO5, CSS1, YIL165C, SUC2, GUT2, AXL2, OM45, QDR2, COX5B, XBP1, PRK1, RPS24B, RNR3, YIL055C, DFG10, MET30, APQ12, MPH1,
FLO11, DAL3, NRE1, GTT1, OPT1, PEX2, CPS1, TPK1, INO1, URA2, POL31, MHO1, OPI3, HOC1, BUD4, URA8, SOD1, CPA2, JHD2, ENT3, DAL5, YJR154W, UBA1, FAS1, RAD27,
SLD2, HSL1, YPF1, FBA1, MMO1, SPT23, MEH1, PRY2, GAP1, FMP46, GLG1, MSA2, ESL2, FRA1, HSP104, SPA2, BPT1, RAD5, NRS1, ERG3, MNL2, SND2, BOS1, AHP1, CCW12,
NHA1, PUT1, ACS2, SHH4, TFS1, HAP1, DCS1, RPS30A, MET17, ACO1, YLR345W, DIC1, TAL1, VID22, CSR1, CTF3, MSC1, NUP188, TSL1, YML083C, CFF1, FPR3, RPL6A, CYB2, SPT5,
AIM34, PLB2, STB4, YMR027W, CTF18, ISF1, PDL32, VBA1, YMR090W, ILV2, SHH3, ADE17, TPP1, PAH1, SIP18, SSO2, ICY1, PFK2, GAS3, RPS10B, HOR7, GFD1, URA10, TDA1, HER2,
ADH2, PAU19, MID1, SIP3, GCR2, YNL190W, KAR1, CUZ1, MEP2, SRV2, NRK1, LEU4, AVT4, NIS1, NCE103, SIS1, ACC1, EGO4, FPK1, MSO1, HPF1, DDR2, VHS3, LEO1, PDR5,
DCS2, MPC54, SRL1, VPH1, FSH3, MPD1, BUD7, REV1, GDS1, GDH1, FAS2, RKM1, MKK2, CWC27, KTR6, TIP41, TFB4, RPL11A, PIS1, GPH1, GDB1, OPT2, GDH3, BDH2, BDH1,
CDC19, SSA1, YAR068W, RPL19B, HTA2, ETR1, UBP14, TIP1, BAP2, RDH54, ECM33, TEC1, RPL19A, IST2, SCP160, MHP1, YCL019W, YCR024C-B, YDR316W-B, YDR365W-B, YER138C, YGR027W-B, YJR027W, DPI8, YLR227W-B,
DPA10, YML045W, YMR175W-A, YNL284C-B, YOL103W-B, YPL257W-B, COA2, SPO24, YPR137C-B, YDR210C-D, YDR210W-B, YHR214C-B, YPR158W-B, ICR1, DPC7

RNA-seq analysis - WT vs TF Deletion (indirect evidence; PMID 37490041). Strain FW1511. Condition: 6 h: RNA-seq performed under sporulation conditions in SK1 background. Overnight YPD cultures diluted to OD600 0.5 in pre-sporulation medium (SPS: 0.5% yeast extract, 1% peptone, 0.17% YNB, 1% potassium acetate, 0.5% ammonium sulfate, 1% glucose) for 16-18 h at 30°C. Washed and transferred to 1% potassium acetate (SPO medium) at OD600 1.9. Samples collected at 6 h post-transfer to SPO. Genes negatively regulated (652):
YAL065C, YBR096W, FES1, SIF2, AIM3, TKL2, MEC1, ATG42, IRA1, ARA1, GDT1, DUR12, NGR1, SDS24, VVS1, ALG7, DUT1, MIC12, UBX7, SAF1, SUL1, RNQ1, HBN1, KCC4, LEU2,
RER1, YCP4, CIT2, ADP1, NPP1, ACL1, AHC2, ABP1, KIN82, MSH3, SHR3, GLE1, RTN2, SEC31, VMA1, GLT1, SFA1, CDC9, ENT1, RPC53, RPO21, SCM3, RPL41B, VCX1, YDL124W,
EXP1, CYK3, DUN1, RAM1, YDL086W, NDE2, RPP1A, RPL31A, YET3, RPS29B, SIT4, TSC13, MCD1, RMD1, MAF1, TRP1, SNQ2, ATG31, PST2, DET1, PST1, DOA4, FMP16, PPH3, SED1,
RRP1, ILT1, TVP15, SAC6, GIR2, CPR1, NGG1, NVJ3, CDC1, UME6, UPC2, RAD9, ADK1, SNU56, CHL4, CTA1, DPP1, DPL1, GIC2, PEX3, HXT7, HXT6, YPR1, VPS74, FRQ1,
ATP17, LSM6, ATO3, CIN10, IAT4, SPT3, DFM1, YDR415C, RPL12B, TSA2, NHX1, PHO8, CWC21, KRE2, IZH1, LPP1, GIN4, CAN1, AFG1, VMA8, CYC7, UTR4, ANP1, HYP2, MTC7,
PMP2, GLC3, FMP52, GPA2, YAT2, HMF1, RGI1, RPS8B, RPL23B, SHO1, AVT6, YER121W, GLO3, MAG1, YER152C, YER158C, RAD4, DMC1, SEC53, HSP12, SMC1, BLM10, IGD1, ECO1, SMC2,
RPL2A, CNN1, RET2, HXK1, RMR1, ADE57, SPT16, YIP4, DSD1, RPS26A, HUR1, CUP2, YIP5, SEC27, ITC1, MON1, ARC1, VPS73, SEH1, PYC1, OLE1, MIG1, RPL30, SCW11, TRP5,
PDR1, LEU1, PMC1, STF2, SEC9, UGA1, YGR026W, RPS25A, FMP48, YGR067C, PRP38, PEX8, RPL11B, PIL1, GTF1, GPC1, RSR1, CLC1, PBP1, RNR4, CRH1, XKS1, YGR201C, ADE3, TRX2,
CCH1, TOS2, NAS6, SPG1, SOL4, GND2, SCW4, BGL2, GUT1, ECM29, AIM17, LEU5, TCD1, RPL27A, DAP2, YHI9, MSC7, VMA10, SMF2, PAN5, LAM4, SAM35, RTC3, GEP4, GRE3,
GGA2, ECM14, SPL2, YHR138C, YHR140W, SKG6, RTT107, KEL1, PEX18, GPI16, ERG9, CTF8, LNP1, EGD2, NVJ1, SUC2, OM45, TAO3, MET18, AYR1, SEC24, XBP1, AVT7, AIM19, CAB2,
HOP1, PCI8, EFM4, YRB2, RPL34B, MMF1, MET30, APQ12, CAP2, BCY1, SSM4, TIR3, CFD1, MPH1, FLO11, DAL3, MGA2, HYR1, NCE101, RPS14B, ATG36, RFA3, CPS1, ASG7, ERG20,
HAL5, TPK1, YJL163C, INO1, ROQ1, IRC9, YAK1, GLG2, LCB3, MEF2, SAP185, RNR2, POL31, MET3, RAV1, OSM1, NPA3, OPI3, HOC1, TMH11, YJR096W, URA8, SOD1, ENT3, MCM22,
HOM6, PMT4, YJR146W, YJR149W, DAL5, YJR154W, JEN1, UBA1, DPH2, PXA2, ASH1, FAS1, RPL17A, PIR3, YKL162C, ELF1, NNR2, MCR1, MYO3, PGM1, OAC1, RAD27, SLD2, YKL107W, YKL091C,
YKL069W, YNK1, FBA1, YKL033W-A, MAK11, SPT23, HCS1, PUT3, LAC1, SFT1, MEH1, RSC4, FOX2, ALY1, RPC37, SET3, CAF4, GAP1, UTH1, PLN1, FMP46, TRK2, GPT2, ECM4, MSA2,
RPL40B, ESL2, VPS13, HSP104, POM33, BPT1, RTT109, TEN1, RAD5, RIC1, AFB1, ERG3, SND2, SPC3, XYL2, SIC1, ALT1, CDC45, AHP1, CCW12, AVL9, PUT1, RMP1, STM1, ACS2,
RNH203, SHH4, SEC10, IDP2, RFX1, TFS1, VTA1, RPL37A, NCW2, HRD3, TUB4, MSC3, IRC20, HAP1, YLR257W, PUT7, ECI1, CTS1, RPS30A, MET17, ACO1, STT4, YLR326W, TAL1, STE11,
SMC6, RPS29A, STE23, CCW14, ART10, BER1, INA1, MAG2, ECM30, FPR4, MSC1, GTR1, VAN1, CTK3, TSL1, CFF1, FPR3, DAK1, CYB2, GSF2, YMD8, TSA1, YOX1, RPS17A, ERV25,
ERG6, GIS4, AIM34, PLB2, ERG5, CSI1, YMR027W, SEN15, ISF1, PDL32, VBA1, YMR090W, AIP1, CTF13, LAF1, PGM2, SPG4, ILV2, HFD1, EUC1, NCW1, YMR141C, TPP1, CVM1, DNF3,
CEP3, ALD2, PAI3, SIP18, SSO2, ICY1, YMR196W, ERG2, GAS3, FMP42, RPS10B, RPL20A, FAA4, HOR7, YMR262W, TMA23, URA10, DSK2, GOT1, ATM1, ADH2, SCW10, PSE1, ERR3, STB1,
CLA4, YIF1, POL2, SIP3, CWC25, SLA2, NAR1, LAP3, RAP1, YNL208W, NNR1, GCR2, FMP41, RIA1, RPL42A, YGP1, IGO1, MEP2, SRV2, YNL115C, LEU4, MIC27, PMS1, NIS1, LAP2,
NCE103, HHF2, KTR5, ASI3, ATO2, SMM1, ACC1, YNR021W, ZNG1, ALG12, ARC35, AGA1, LYS9, FRE4, YNR061C, YNR065C, AAD15, GRE2, PEX11, RPL25, RPL18A, TRM10, MHF1, ATG19, RIB2,
CRT10, APM4, DDR2, DIS3, RPB11, YSP3, SGT2, PEP12, ETT1, MSA1, PFY1, EFT1, IDH2, PDR5, YRR1, DCS2, ISU2, HER1, SRL1, VPH1, FSH3, MPD1, RPS10A, RRG7, RPL20B,
COT1, ALA1, TYE7, REV1, CIN1, MNE1, ALD4, GDH1, YOR387C, ERR1, RPL36B, YPL247C, RBD2, FAS2, USV1, SAR1, YPL216W, YIG1, RPL7B, UIP4, TCO89, PRM4, RRD2, PXA1, RPL33A,
FRK1, RNY1, VPS30, PNG1, GLR1, RPS6A, RPL21B, SUR1, PHO85, VTC3, LSP1, SNF8, CIT3, YPR003C, YMC1, SPE3, RPL11A, PIS1, RPS23B, CTF4, NCE102, TDA6, GPH1, RPO26, HPA2,
GDH3, ACS1, FLC2, FUN19, TPD3, CYS3, MDM10, SSA1, BUD14, RPL32, RPL23A, HOI1, RPS8A, PRS4, PRX1, RIB1, RPL19B, SLA1, HTA2, ECM15, UGA2, HHF1, ETR1, RKM3, MRX18,
UBP14, AKL1, TIP1, BAP2, RDH54, ECM33, UBC4, RPL19A, YBR085C-A, IST2, SIP4, MHP1, NSP1, ECM19, YCR024C-B, YDR182W-A, YDR524C-B, YGR035W-A, YIR018C-A, DPI8, LLP1, GIP2, YMR175W-A, COA2, YDR210W-B,
MIN6, YDR524W-C

RNA-seq analysis - WT vs TF Deletion (indirect evidence; PMID 37490041). Strain FW1511. Condition: 8 h: RNA-seq performed under sporulation conditions in SK1 background. Overnight YPD cultures diluted to OD600 0.5 in pre-sporulation medium (SPS: 0.5% yeast extract, 1% peptone, 0.17% YNB, 1% potassium acetate, 0.5% ammonium sulfate, 1% glucose) for 16-18 h at 30°C. Washed and transferred to 1% potassium acetate (SPO medium) at OD600 1.9. Samples collected at 8 h post-transfer to SPO. Genes negatively regulated (754):
YAL065C, YBR096W, SIF2, AIM3, ALG1, YSA1, MUD1, MEC1, ATG42, ARA1, APD1, SLI15, RPS6B, GDT1, MCM7, DUR12, SDS24, PCS60, OM14, ERT1, VVS1, DUT1, TAE1, SUL1, MRC1,
PEX34, LRE1, GRX1, FUS1, HBN1, AGP1, KCC4, LEU2, YCP4, CIT2, ADP1, HSP30, NPP1, BPH1, ARE1, YCR050C, TAH1, SSK22, AHC2, KIN82, DTD1, UGA4, YDL199C, SEC31, SNF3,
NUS1, UFD2, RPL41A, DLD1, CDC9, ENT1, RPC53, ATG9, RPN5, COP1, RPL41B, STF1, VCX1, CDC48, YDL124W, EXP1, QRI7, DUN1, GET3, BUG1, UBX3, RAM1, YDL086W, NDE2, RPP1A,
VAM6, RPL31A, YDL057W, MCH1, MCD1, NTH1, RAD57, SOK1, RPL4B, GCV1, DAS2, RPS11A, PST2, DET1, PST1, SED1, SHU2, PET100, AFR1, VTC5, UBC13, YDR109C, FOB1, DOP1, CPR1,
SEC5, TAF10, HSP42, SCC2, CDC1, MSC2, HTB1, ADK1, AMD2, PRP28, CHL4, GLO2, RNH202, ZIP1, HRQ1, PRO1, CPR5, PMT7, GIC2, YFT2, SWA2, MSN5, MRX8, HXT7, HXT6,
SBE2, TRR1, ATP17, ATO3, IAT4, DFM1, SYF1, RPL12B, HKR1, ECM11, RPS17B, RPS18A, TSA2, NHX1, MRPL28, RPL27B, CWC21, VPS72, SEC20, GIN4, GRX2, EUG1, HXT13, HPA3, PRB1,
AFG1, CYC7, HYP2, MTC7, GEA2, PMP2, GLC3, GCN4, FMP52, TIR1, AFG3, RPN3, SRB4, PRO3, YAT2, MIG3, MEI4, TPA1, PIC2, HMF1, RGI1, AIM11, RPS8B, SWI4, AVT6,
GDI1, MAG1, SCC4, YER152C, YER158C, DMC1, COS4, ACT1, RPO41, WWM1, SMC1, BLM10, MSH4, GCN20, AIP5, IGD1, LSB3, ULI1, ECO1, SMC2, RPL2A, MRX20, CNN1, RET2, RPN12,
HFM1, CSE1, VRG4, SPT16, ARO8, MDS3, COX4, YGL185C, MND1, LYS5, HUL5, MET13, MON1, PRP43, ARC1, VPS73, SEH1, MMS2, MAD1, YGL081W, MPC1, PYC1, OLE1, HEM2, HOP2,
AGA2, CWH41, PDR1, LEU1, PEX31, SNU71, UGA1, RPS25A, RME1, TFC4, YGR067C, DBF2, RRP46, MDR1, MEP1, YGR127W, FHN1, PRE9, VPS62, BTN2, RSR1, PEX35, PBP1, RNR4, UBR1,
CRH1, XKS1, CIR1, SER2, TRX2, CCH1, PFK1, BRF1, SOL4, SCW4, BGL2, ERV29, ZUO1, COS6, GOS1, ECM29, RIM4, NPR3, SPO11, AIM17, HSE1, SPO13, RPS27B, DAP2, SLT2,
VMA10, PAN5, SAE3, LAM4, SFB3, TRA1, KIC1, GGA2, UBA4, MSH1, YHR125W, YHS7, ECM14, YCK1, SPL2, YHR140W, RPL42B, SPO16, TDA11, ATG7, GPI16, SMN1, BAT1, UBP7, SSL2,
AXL2, OM45, VHS2, CSM2, TAO3, STH1, AYR1, SIM1, QDR2, RPI1, SEC24, PFK26, AVT7, AIM19, SPO22, HOP1, PCI8, RPS24B, YRB2, CBR1, APQ12, ULP2, SSM4, IRR1, PDR11,
TIR3, BET1, SGN1, PAN1, INA22, DAL3, MGA2, ECM25, RPL39, ATG36, RFA3, ERG20, TPK1, HSP150, VPS35, INO1, DAS1, ROQ1, GLG2, YJL132W, SPT10, MEF2, SAP185, RNR2, PRE3,
AVT1, POL31, ILV3, REC107, GEA1, TAH11, CYC1, OSM1, YJR056C, NPA3, OPI3, HOC1, TMH11, IME1, URA8, ATP2, RPS5, ENT3, PMT4, MGM101, YJR149W, DAN1, JEN1, DOA1, UBA1,
FAS1, RPL17A, PIR3, YKL162C, ELF1, RPS27A, SRP102, MCR1, SDH1, SDH3, SHE2, SSH4, OAC1, SLD2, YNK1, FBA1, TUL1, YKL033W-A, TFA1, TCD2, SPT23, RAM2, MFI2, HCS1, PUT3,
LAC1, SFT1, DID4, FOX2, PRY2, ALY1, CAF4, SPC34, GAP1, UTH1, PLN1, FMP46, YSR3, MSA2, PRP16, SRL3, RNP1, HSP104, BPT1, SDO1, UBR2, ADE16, RAD5, RIC1, AFB1,
XYL2, SIC1, GAL2, KIN2, CCW12, PUT1, RMP1, PCD1, ACS2, TAG1, IDP2, RFX1, TFS1, VTA1, TOS4, NCW2, IFH1, LIP2, IRC20, TMA7, RED1, DCS1, RSO55, PUT7, ECI1,
CTS1, RPS30A, MEC3, ACO1, STT4, TAD3, MID2, RPS25B, NUP2, VPS38, SMC6, CCW14, ATP10, BDF1, INA1, PUN1, ATG17, ECM30, SIR3, HMG2, MSC1, ERG13, RPL6A, COG8, DAK1,
SML1, CYB2, RSE1, GSF2, CAT2, NDC1, TSA1, RPS17A, ERV25, ERG6, GIS4, AIM34, ERG5, YMR027W, AAC1, SOV1, UBX4, AVO2, MOT3, PDS5, ISF1, PDL32, VBA1, AIP1, CTF13,
SNO1, SRT1, YMR103C, PGM2, SPG4, ILV2, NCW1, REC114, ERG29, GAT2, RPS16A, YMR155W, TPP1, MLH1, CEP3, ALD2, PAI3, YMR187C, YMR196W, ERG2, PFK2, HFA1, ESC1, ERG8, RPS10B,
DFG5, FAA4, URA10, DSK2, ATR2, RIT1, ATM1, ADH2, FKS3, YMR315W, VNX1, EMW1, TRF5, POL2, MPA43, BNI4, YNL208W, RIO2, RTT106, YNL195C, TDA7, IBD2, RPL42A, MEP2, FYV6,
NMA111, MLS1, INP52, POL1, AVT4, TOP2, MKT1, PMS1, NIS1, MLF3, YNL058C, POR1, SNI445, YNL040W, GPI15, IDH1, NCE103, SPO1, YNL011C, PYP1, PET8, DOM34, ATO2, ACC1, ARE2,
YNR021W, ALG12, PET494, FPK1, YNR061C, YNR064C, YNR065C, GRE2, RTC1, YGK3, RPL25, RRI2, WRS1, ATG19, YOL075C, RPS15, PRE6, OPI10, GAS5, YSP3, UTP23, SGT2, SLG1, ROD1, STI1,
CUE5, CKA2, YOR062C, CYT1, MSA1, BUD21, CRC1, RGA1, ORT1, YOR131C, IDH2, MTR10, RPS28A, DCS2, MPC54, RPL33B, YOR238W, RPT4, PNT1, RPL20B, FAA1, PDR10, CIN1, MNE1, MEK1,
PRE10, ALD4, GDH1, PHR1, ATP15, DIP5, KEL3, FUM1, YAH1, RBD2, HSP82, FAS2, PCL8, SAR1, PGC1, YIG1, RPL7B, OXR1, UIP4, TGS1, PRM4, PXA1, RPL33A, FRK1, ODC1,
RNY1, TFB2, MEI5, DBP1, CAR1, MGR2, GLR1, RPL21B, ATP4, TIM50, LEE1, ISM1, PHO85, CTF19, RQC2, CIT3, PDH1, ICL2, REC8, AGC1, EAF3, APL4, VMA13, PUF2, RPL43A,
ATG11, TFB4, FCY1, YPR063C, SPE3, SYT1, CTF4, TDA6, MMS1, NUT2, VPS4, QCR2, HPA2, HED1, GDH3, PEX22, ACS1, ERV46, FUN12, PMT2, TPD3, CYS3, SSA1, RPL32, SCS22,
MAP2, ALG3, RPS8A, UBP13, PRX1, SKT5, TOD6, EDE1, ERD2, RPL19B, SLA1, HTA2, HTB2, ECM15, HHF1, FUR4, ETR1, PDX3, ORC2, RDH54, ECM33, UBC4, RPL19A, YBR085C-A, IST2,
POL30, SIP4, ALY2, TAX4, SCP160, SMC3, MRPL8, LAS21, BIT61, LOG1, PEP8, UBX6, NSP1, YCL019W, YDR098C-B, YDR182W-A, YDR524C-B, YGR035W-A, DPI8, YLR227W-B, GIP2, MCO10, YPL119C-A, SNR9, YOR034C-A,
YDR524W-C, COX26, YEL009C-A, YLR146W-A

RNA-seq analysis - WT vs TF Deletion (indirect evidence; PMID 37490041). Strain FW1511. Condition: 0 h: RNA-seq performed under sporulation conditions in SK1 background. Overnight YPD cultures diluted to OD600 0.5 in pre-sporulation medium (SPS: 0.5% yeast extract, 1% peptone, 0.17% YNB, 1% potassium acetate, 0.5% ammonium sulfate, 1% glucose) for 16-18 h at 30°C. Washed and transferred to 1% potassium acetate (SPO medium) at OD600 1.9. Samples collected at 0 h post-transfer to SPO. Genes positively regulated (85):
TFC1, MRC1, KAR4, GLT1, UBX5, RQC1, SPC110, HPT1, DOT1, ECM11, SER3, ALR2, HSP12, ULI1, QCR6, PAU11, ZRT1, MCM6, OKP1, PMT6, MRPL9, VMA22, TRA1, DSE2, LIN1,
REC104, IMD2, NUP159, RCI37, CIS3, ASF1, UTP10, PAM16, APS2, MCD4, MDH1, SFI1, SPT8, SEN2, QRI5, SEC39, CAC2, RRN11, VPS71, RAD33, CSM3, AAC1, ADE17, ESC1, CUS1,
SCW10, ZIM17, RIM21, NAF1, ARP5, KTR5, RCM1, ATP23, MRPS12, YPQ1, MDM38, KTR1, YOR186W, GEP3, SPS4, YOR342C, FIT2, IPL1, CAR1, ISM1, SVL3, GLN1, Q0255, PEX22, ADE1,
KIN3, ACH1, UTP20, HTA2, HTB2, EDS1, ALG14, JEM1, YIL046W-A, MIP6

RNA-seq analysis - WT vs TF Deletion (indirect evidence; PMID 37490041). Strain FW1511. Condition: 4 h: RNA-seq performed under sporulation conditions in SK1 background. Overnight YPD cultures diluted to OD600 0.5 in pre-sporulation medium (SPS: 0.5% yeast extract, 1% peptone, 0.17% YNB, 1% potassium acetate, 0.5% ammonium sulfate, 1% glucose) for 16-18 h at 30°C. Washed and transferred to 1% potassium acetate (SPO medium) at OD600 1.9. Samples collected at 4 h post-transfer to SPO. Genes positively regulated (178):
YSW1, UMP1, DTR1, YBR184W, YBR209W, SPO23, KAR4, PDI1, MRPL32, SLM5, RSA4, ADY3, NUS1, MSH5, HNT1, BDF2, PRM7, RPT2, ATP16, YRB1, ALT2, DPB4, KGD2, YDR157W, UBC1,
SDH4, SPR28, LYS4, ZIP1, TIM11, PHO92, ARO10, RPN9, ECM11, GMC1, SPS2, HHY1, GTT3, RPN3, EDC2, ARB1, ACA1, MAM1, RPO41, CAK1, MSH4, RRT5, QCR6, CSE1, POX1,
MND1, SPO74, YGL081W, AGA2, MCO32, TWF1, CLD1, PUP2, YOR1, SPO11, QCR10, RPN1, YHR033W, PIH1, COX6, TRA1, NDT80, SPO16, REC104, NDC80, TPM2, RPN2, SPO22, ULP2, SQT1,
RPR2, MND2, YVH1, ALB1, IME2, PRE3, SUI2, HUL4, YJR056C, CCT5, MIR1, RPT1, PMU1, SBA1, CWP1, SRX1, YKR005C, PCK1, UBP11, UBR2, SED5, MLH2, FRS1, KIN2, USB1,
RED1, SEC72, CDA2, REC102, CST9, GMC2, HMG2, PGA3, RPM2, ATP18, RAD52, CLU1, SPO20, PEX9, MGR3, STO1, REC114, ERG29, GID8, NDE1, ADE4, DSL1, GIS2, ZWF1, MRX7,
MER1, SLZ1, NMA111, YNL092W, YDJ1, YNL019C, CIT1, CSS3, PKH2, PRS5, LDS2, TIR2, DBP5, CYT1, BUD21, PNO1, RPT4, RRP36, SPS4, PDR10, MEK1, CSM4, ETL1, CDC60, TFB2,
MEI5, YPL113C, MUK1, ICL2, PRE2, MMS1, RPC82, HED1, SNR161, FUN12, LDS1, ATP1, YBL081W, COR1, PRE7, PET9, LSM2, FMT1, CNM1, IRC18, SNR19, YIL046W-A, YLR285C-A, MIP6, MCO10,
SNR48, RUF21, YDL007C-A

RNA-seq analysis - WT vs TF Deletion (indirect evidence; PMID 37490041). Strain FW1511. Condition: 2 h: RNA-seq performed under sporulation conditions in SK1 background. Overnight YPD cultures diluted to OD600 0.5 in pre-sporulation medium (SPS: 0.5% yeast extract, 1% peptone, 0.17% YNB, 1% potassium acetate, 0.5% ammonium sulfate, 1% glucose) for 16-18 h at 30°C. Washed and transferred to 1% potassium acetate (SPO medium) at OD600 1.9. Samples collected at 2 h post-transfer to SPO. Genes positively regulated (276):
AMN1, CDC28, SSE2, YBR184W, DUT1, SHG1, KAR4, DCC1, RER1, CDC10, MRPL32, ADY2, ELO2, YIH1, TAH1, TVS1, HCM1, SED4, SOL2, ERS1, NOP6, NUS1, MSH5, SRF1, HNT1,
TMA17, RXT3, BDF2, PSA1, NAT1, ERP3, GRX6, YDL009C, MAF1, PSF1, PST1, UBC5, RAD55, SSS1, UBC13, PDS1, FIN1, KGD2, SDH4, SCC2, HTB1, HTA1, PHM6, ZIP1, SUR2,
SPC110, ESC2, PHO92, SHE9, HPT1, URH1, DOT1, ECM11, YEL073C, PRB1, GTT3, NPP2, EDC3, PMI40, YER010C, BUD25, PHM8, RNR1, ALD5, SWI4, GDI1, CCA1, FAU1, SEC53, TUB2,
CAK1, SMC1, CDC14, IRC6, PRE4, RPN12, VRG4, KIP3, YPT32, SIP2, RPL9A, MRF1, HOP2, AGA2, SCW11, ALK1, CUL3, GCD2, NUP57, TPO2, MRPS35, CLC1, YIP1, CRH1, MRPL9,
PEX21, LSC2, COS8, RIM4, NPR3, DUR3, ARD1, SPO13, NOP10, SAE3, KSP1, NAM8, DSE2, OYE2, YIL102C, SPO22, HOP1, PCI8, IRR1, DOT5, IMA5, YJL193W, MNN11, RFA3, HSP150,
YJL118W, CCT7, IME2, PHS1, MRPL49, BCK1, APS3, MPP10, IME1, NNF1, MGM101, JEN1, SAC1, PIR1, PIR3, RPT1, SRP21, GFA1, CWP2, CWP1, SRX1, MNR2, PRI2, PCK1, UBP11,
YBT1, RNP1, YLL032C, STU2, BMT6, KIN2, CCW12, RNH203, PEX13, NCW2, IFH1, YLR236C, PIG1, CTS1, SEC72, ELO3, FBP1, SEC61, COX8, SEI1, PUN1, TUB1, TEM1, YML053C, SUR7,
VPS71, MIX17, HXT2, IRC21, YMR075C-A, PDS5, ASC1, NCW1, FPY1, SPG5, BCH1, DFG5, LCB1, GAS1, EGT2, RFA2, ZIM17, MET2, POL2, CNM67, MRX7, PSY2, WHI3, SKO1, LSM7,
CPT1, RPC19, POL1, YIP3, HHT2, HHF2, KTR5, CIT1, CSS3, DCP1, PEX11, RFC4, HST1, PRS5, ARG1, SPE2, YOL024W, PLB3, ERP4, SGO1, CRC1, OST2, LSC1, SMP3, MRPL23,
HEM15, YOR238W, CLP1, SEC63, DSE3, RRP36, BIL1, SRP68, PCL8, SAR1, SRP72, ETL1, AIM44, ELP3, REC8, NHP6A, YPR063C, SNT309, PRE2, CLB5, TPO3, CSA1, DPM1, HED1, PEX22,
ACS1, SNC1, SWC3, SWD1, ATP1, ATG8, POL12, YBL029W, HTA2, HTB2, HHF1, HHT1, EDS1, SCO1, TSC3, POL30, PRY1, SMC3, KAR2, YCL012C, YLR285C-A, AMK1, SLO1, AAP1, SNR8,
RUF21
